Reaction: Maltose + 2 L-Ascorbate <-> 2 H2O + 2 2-O-alpha-D-Glucopyranosyl-L-ascorbic acid (SABIO-RK)

Rattus norvegicus: alpha-glucosidase (EC 3.2.1.20), Si (P23739). Source: Enzymatic formation of a nonreducing L-ascorbic acid alpha-glucoside: purification and properties of alpha-glucosidases catalyzing site-specific transglucosylation from rat small intestine (PMID 2141837).
  - L-Ascorbate + Maltose => 2-O-alpha-D-Glucopyranosyl-L-ascorbic acid + H2O; tissue small intestine; rate law Michaelis-Menten; pH 5.3, 50 °C; Km(Maltose) 0.0019 M, concentration(L-Ascorbate) 0.178 M, concentration(Maltose) 0 to 0.178 M, Vmax 0.0003933 katal g^-1
Rattus norvegicus: alpha-glucosidase (EC 3.2.1.20), Gaa (Q6P7A9). Source: Enzymatic formation of a nonreducing L-ascorbic acid alpha-glucoside: purification and properties of alpha-glucosidases catalyzing site-specific transglucosylation from rat small intestine (PMID 2141837).
  - Maltose + L-Ascorbate => H2O + 2-O-alpha-D-Glucopyranosyl-L-ascorbic acid; tissue small intestine; rate law Michaelis-Menten; pH 5.3, 50 °C; Km(Maltose) 0.00298 M, concentration(L-Ascorbate) 0.178 M, concentration(Maltose) 0 to 0.178 M, Vmax 0.00101 katal g^-1